Enzyme: cathepsin T
EC 3.4.22.24
Class: Hydrolases > Acting on peptide bonds (peptidases) > Cysteine endopeptidases

[Reaction]
  Interconversion of the three forms of tyrosine aminotransferase, EC 2.6.1.5

[Comment]
  Degrades azocasein and denatured hemoglobin; the only native protein on which it has been shown to act is tyrosine aminotransferase

[History]
  EC 3.4.22.24 created 1990

[References]
  Gohda E and Pitot HC. Purification and characterization of a new thiol proteinase from rat kidney. Biochim Biophys Acta 659:114-22 (1981) PMID:7248311
  Gohda E and Pitot HC. A new thiol proteinase from rat liver. J Biol Chem 256:2567-72 (1981) PMID:6780567
  Pitot HC and Gohda E. Cathepsin T. Methods Enzymol 142:279-89 (1987) PMID:2885716
